Caption: The metabolic flux channel to direct the production of natural products through the shikimate pathway and mevalonate pathway when xylose is employed as the carbon source. X-5-P, xylulose-5-phosphate; E-4-P, erythrose-4-phosphate; F-6-P, fructose-6-phosphate; Ga-3-P, glyceraldehyde-3-phosphate; PEP, phosphoenolpyruvate; IPP, isopentenyl diphosphate.
Paper: Yeast-Based Biosynthesis of Natural Products From Xylose. Jian Zha, et al. Front Bioeng Biotechnol. 2021;9:634919. PMC7886706, F2
Pathway figure: Metabolic flux channel to direct the production of natural products through the shikimate pathway and mevalonate pathway when xylose is employed as the carbon source
